Organism: Rattus norvegicus
Source: CORUM 5.0

Subunits:
- Cav3
- Dlg1
- Kcna5

Complex: Dlg1-Cav3-Kcna5 complex